Causal activity model. Organism: Danio rerio.

1. activity of popdc3 [mutant phenotype: PMID 40237439]
   is causally upstream of or within skeletal muscle atrophy [mutant phenotype: PMID 40237439]

Gene products: popdc3

Model: Skeletal muscle atrophy regulation enabled by popdc3 Drer